SynGO synapse annotation of Mark1
GO-CAM causal activity model. Organism: Mus musculus.
Rationale: Figure 3d: MARK1 and PSD95 (DLG4) were enriched in PSD biochemical fractions from 1-month-old mouse brains. Figure 3: MARK1 phosphorylates DIXDC1 at serine 592/381 and co-localized with DIXDC1 in dendrites of cultured cortical neurons. Figure 6B: "Expression of hDIXDC1-V43M and -T612M in HEK293 cells results in a decrease in phosphorylation at DIXDC1 serine592 in the presence of MARK1" Figure 4, S4B: Phosphorylation of DIXDC1 isoforms by MARK1 regulates neuronal morphology. "We also examined whether phosphorylation of DIXDC1 was important for its localization in dendrites and spines. Cultured cortical neurons showed co-localization of GFP-tagged hDIXDC1-WT (isoforms 1 and 2) with PSD95 in the dendritic spines (Figures 4G and 4H). However, the hDIXDC1-S592A and -S381A phospho-mutants both exhibited a decrease in PSD95 co-localization, indicating DIXDC1 localization to spines was disrupted (Figures 4G and 4H). These results strongly indicate that phosphorylation of both DIXDC1 isoforms is critical for cortical dendrite and synapse formation.". Experimental description: M&M: "The Dixdc1 KO mouse was generated by the Knockout Mouse Phenotyping Consortium."
Gene products: Mark1

Annotated activities:
1. activity of Mark1 [PMID 27829159]
   occurs in: postsynapse (part of glutamatergic synapse (part of cerebral cortex)) [PMID 27829159]